Data on one enzyme class from the literature (BRENDA) (part 6 of 11)

Specific activity:
- 1.29 µmol/min/mg (mutant with truncated cytochrome c1, membrane fraction); Paracoccus denitrificans [Dadak 2008]
- 1.35 µmol/min/mg (wild type, membrane fraction); Paracoccus denitrificans [Dadak 2008]
- 12.6 µmol/min/mg; Cereibacter sphaeroides [Yu 1982b]
- 160 µmol/min/mg; Bos taurus [Gwak 1985]
- 308 µmol/min/mg (mutant with truncated cytochrome c1, purified bc1 complex); Paracoccus denitrificans [Dadak 2008]
- 469 µmol/min/mg (wild type, purified bc1 complex); Paracoccus denitrificans [Dadak 2008]
- 65 µmol/min/mg; Bos taurus [Yu 1982a]

Function:
- mechanisms of quinone redox species flow in the intracytoplasmic membrane bilayer, overview. The enzyme complex from Phaeospirillum molischianum shows a more random organization and slower reaction center turnover compared to the enzyme complex from Rhodobacter sphaeroides; Magnetospirillum molischianum [Woronowicz 2011]
- mechanisms of quinone redox species flow in the intracytoplasmic membrane bilayer, overview. The enzyme shows a highly organized arrangement of light harvesting and reaction center complexes and fast reaction center electron transfer turnover. Cytochrome bc1 or ATPase complexes are localized in membrane domains distinct from the flat regions. Modeling of subunit IV into the cytochrome bc1 complex; Cereibacter sphaeroides [Woronowicz 2011]
- model of the bc1 complex for mammalian mitochondria incorporating the major redox centers near the Qo- and Qi-site of the enzyme, and including the pH-dependent redox reactions, overview. The model consists of six distinct states characterized by the mobile electron distribution in the enzyme; Mammalia [Bazil 2013]
- the Q cycle mechanism defines two reaction sites: quinol oxidation and quinone reduction. It takes two quinol oxidation cycles to complete. At first, a QH2 moves into the QP site and undergoes oxidation with one electron going to cyt c via the iron-sulfur protein and cyt c1 (high-potential chain), and another ending in the QN via hemes bL and bH (low-potential chain) to form a ubisemiquinone, and releasing its two protons to the psi+ site of the membrane, mechanism of bc1 functions as well as its inactivation by respiratory inhibitors, docking study, overview. Structural organization of complex III is essential for the electron transport chain, interaction with substrates quinol and cytochrome c, lipids, inhibitors and metal ions; Bos taurus, Cereibacter sphaeroides, Rhodobacter capsulatus [Xia 2013]
- the Q cycle mechanism defines two reaction sites: quinol oxidation and quinone reduction. It takes two quinol oxidation cycles to complete. At first, a QH2 moves into the QP site and undergoes oxidation with one electron going to cyt c via the iron-sulfur protein and cyt c1 (high-potential chain), and another ending in the QN via hemes bL and bH (low-potential chain) to form a ubisemiquinone, and releasing its two protons to the psi+ site of the membrane, mechanism of bc1 functions as well as its inactivation by respiratory inhibitors, docking study, overview. Structural organization of complex III is essential for the electron transport chain, interaction with substrates quinol and cytochrome c, lipids, inhibitors and metal ions, interaction with substrates quinol and cytochrome c, lipids, inhibitors and metal ions; Paracoccus denitrificans [Xia 2013]
- the Q cycle mechanism defines two reaction sites: quinol oxidation and quinone reduction. It takes two quinol oxidation cycles to complete. At first, a quinol moves into the QP site and undergoes oxidation with one electron going to cytochrome c via the iron-sulfur protein and cyt c1 (high-potential chain), and another ending in the QN via hemes bL and bH (low-potential chain) to form a ubisemiquinone, and releasing its two protons to the psi+ site of the membrane, mechanism of bc1 functions as well as its inactivation by respiratory inhibitors, docking study, overview. Structural organization of complex III is essential for the electron transport chain, interaction with substrates quinol and cytochrome c, lipids, inhibitors and metal ions; Gallus gallus, Saccharomyces cerevisiae, Spinacia oleracea [Xia 2013]
- malfunction (the electron transport from quinol to cytochrome c, catalyzed by the bc1 complex, is accompanied by the production of a small amount of superoxide anions presumably through electron leakage to molecular oxygen, which increases dramatically when the electron transport within the bc1 complex is blocked by specific bc1 inhibitors such as antimycin A or when the electron transport chain becomes over reduced); Gallus gallus, Saccharomyces cerevisiae, Bos taurus, Spinacia oleracea [Xia 2013]
- malfunction (when the only supernumerary subunit (subunit IV) is deleted from the Rhodobaacter sphaeroides wild-type complex, the resulting three-subunit core complex has only a fraction of the electron transfer activity of the wild-type complex but has about four times the superoxide anions generating activity. When the three-subunit core complex is reconstituted with subunit IV, the electron transfer activity increases, and the O2 -.-generating activity decreases to the same level as those in the wild-type, four-subunit complex); Cereibacter sphaeroides [Yin 2010]
- metabolism (the bc1 complex is a functional substituent of CymA in nitrate/nitrite respiration); Shewanella oneidensis [Fu 2014]
- metabolism (the complex III also exhibits enzyme mitochondrial processing peptidase activity); Gallus gallus, Saccharomyces cerevisiae, Spinacia oleracea [Xia 2013]
- metabolism (the complex III also exhibits enzyme mitochondrial processing peptidase activity, which is inactive in bovine cells, but can be activated through detergents treatment); Bos taurus [Xia 2013]
- physiological function (reaction mechanism of superoxide generation by bc1, overview); Cereibacter sphaeroides [Yin 2010]
- physiological function (respiratory complex III is an electron transport complex in mitochondria, related bc complexes, overview); Gallus gallus, Saccharomyces cerevisiae, Bos taurus, Spinacia oleracea [Xia 2013]
- physiological function (respiratory complex III is an electron transport complex, related bc complexes, overview); Paracoccus denitrificans, Cereibacter sphaeroides, Rhodobacter capsulatus [Xia 2013]
- physiological function (simulation of the enzyme kinetics under a wide range of conditions using a functional dimer model. The model consists of six electronic states characterized by the number of electrons deposited on the complex and is fully reversible. In normal steady-state conditions, only a single Qp site in the dimer is operational per quinol oxidation. The quinone pool is mostly oxidized under normal physiological operation but can switch to a more reduced state when reverse electron transport conditions are in place); Bos taurus [Bazil 2017]
- physiological function (subunit ActE of alternative complex III functions as a direct electron donor to the cytochrome c aa3 oxygen reductase. The reduction potential of ActE is +165 mV, at pH 7.5); Rhodothermus marinus [Refojo 2017]
- physiological function (the bc1 complex, is the enzyme in the respiratory chain of mitochondria responsible for the transfer reducing potential from ubiquinol to cytochrome c coupled to the movement of charge against the electrostatic potential across the mitochondrial inner membrane. The complex is also implicated in the generation of reactive oxygen species under certain conditions and is thus a contributor to cellular oxidative stress); Mammalia [Bazil 2013]
- physiological function (the cytochrome bc1 complex is an essential energy transduction electron transfer complex in photosynthetic bacteria. This complex catalyzes the electron transfer from ubiquinol to cytochrome c (or c2) with concomitant generation of a proton gradient and membrane potential for ATP synthesis by the ATP synthase complex); Cereibacter sphaeroides [Zhou 2012]
- physiological function (the enzyme contributes to the loss-of-cardioprotection model induced by long-term diazoxide treatment and plays a role in delayed cardioprotection); Rattus norvegicus [Long 2017]
- physiological function (the overexpression of ubiquinol-cytochrome c reductase core protein 1 can protect H9c2 cardiac cells against simulated ischemia/reperfusion); Rattus norvegicus [Yi 2017]
- physiological function (ubiquinolcytochrome c reductase binding protein induces angiogenesis in vitro and in vivo); Homo sapiens [Chang 2015]
- physiological function the respiratory cytochrome bc1 complex is a fundamental enzyme in biological energy conversion. It couples electron transfer from ubiquinol to cytochrome c with generation of protonmotive force which fuels ATP synthesis; Paracoccus denitrificans [Kleinschroth 2011]
- structural diversity in the cytochrome c1 surface facing the iron-sulfur protein domain indicates low structural constraints on that surface for formation of a productive electron transfer complex. Modelling of the electron transfer complex with membrane-anchored cytochrome c552, the natural substrate; Paracoccus denitrificans [Kleinschroth 2011]

Expression:
- the expression of the bc1 complex does not respond to either nitrate, nitrate, Crp or ArcA proteins; Shewanella oneidensis [Fu 2014]
- down-regulated (the enzyme is specifically downregulated in clear cell renal cell carcinoma, compared with papillary and chromophobe renal cell carcinoma); Homo sapiens [Liu 2016]
- up-regulated (enzyme expression is upregulated by diazoxide treatment in H9C2 cells); Rattus norvegicus [Long 2017]
- up-regulated (long-term diazoxide treatment up-regulates ubiquinol-cytochrome c reductase core protein 1 expression); Rattus norvegicus [Yi 2017]
- up-regulated (serum enzyme level in patients with lung adenocarcinoma is significantly increased compared with that of pneumonia patients and normal control subjects); Homo sapiens [Gao 2016]
- up-regulated (the expression of the bc1 complex is favoured in oxygen-abundant environments); Shewanella oneidensis [Fu 2014]

Localisation:
- architecture of the intracytoplasmic membrane, overview; Cereibacter sphaeroides, Magnetospirillum molischianum [Woronowicz 2011]
- chloroplast; Spinacia oleracea [Gabellini 1982]
- chromatophore; Cereibacter sphaeroides [Gabellini 1982, Yu 1982b, Yu 1983, Glaser 1984, Robertson 1984, Yu 1984, Bowyer 1985, Saribas 1998, Guergova-Kuras 1999]
- chromatophore (inner surface of the chromatophore membrane); Cereibacter sphaeroides, Rhodopseudomonas palustris [Moser 1986, Takamiya 1988, Andrews 1990]
- cytoplasm; Cereibacter sphaeroides [Robertson 1993]
- cytoplasm (cytoplasmic membrane); Rhodobacter capsulatus [Robertson 1993]
- cytoplasm (intracytoplasmic membrane); Cereibacter sphaeroides [Bowyer 1985]
- cytoplasm (subunits specified by nuclear genes and sythesized in the cytoplasm); Saccharomyces cerevisiae, Neurospora crassa [Van Loon 1983a]
- membrane; Paracoccus denitrificans, Bos taurus, Neurospora crassa, Cereibacter sphaeroides, Rhodobacter capsulatus, Rhodospirillum rubrum, Saccharomyces cerevisiae, Rhodopseudomonas palustris, Rubrivivax gelatinosus, Rattus norvegicus, Gallus gallus, Spinacia oleracea [Wikström 1981, Nelson 1977, von Jagow 1978, Weiss 1979, Wakabayashi 1980, Van Loon 1982, Engel 1983, Hovmöller 1983, Froud 1984a, Yang 1986, Daldal 1987, Schaegger 1987, Weiss 1987, Brasseur 1988, Takamiya 1988, Trumpower 1990, Robertson 1993, Bruel 1995, Saribas 1995, Schaegger 1995, Schulte 1995, Saribas 1998, Ouchane 2002, Pember 2005, Palsdottir 2003]
- membrane; further papers [Sun 2003, Xia 2013, Yin 2010, Francia 2016, Altamura 2017]
- membrane (analysis of the localization and orientation of the enzyme complex in the membrane bilayer); Aquifex aeolicus [Schuetz 2003]
- membrane (inner membrane); Bos taurus [Nelson 1977]
- membrane (integral); Bos taurus, Saccharomyces cerevisiae [Gao 2003, Hunte 2002]
- membrane (integral multisubunit membrane protein); Saccharomyces cerevisiae [Bruel 1995]
- membrane (membrane localization and organization of enzyme complex domains, overview); Cereibacter sphaeroides, Magnetospirillum molischianum [Woronowicz 2011]
- membrane (membrane-bound); Rhodobacter capsulatus, Homo sapiens, Bos taurus [Davidson 1987, Schaegger 1995]
- membrane (plasma membrane); Paracoccus denitrificans [Yang 1986]
- mitochondrial inner membrane; Saccharomyces cerevisiae, Mammalia [Ding 2006, Bazil 2013]
- mitochondrial membrane; Homo sapiens [Gao 2016]
- mitochondrion; Saccharomyces cerevisiae, Bos taurus, Neurospora crassa, Cyberlindnera jadinii, Helianthus tuberosus, Cereibacter sphaeroides, Mus musculus, Rattus norvegicus, Gallus gallus, Spinacia oleracea, Homo sapiens, Trichophyton mentagrophytes [Hauska 1983, Wikström 1981, Hatefi 1979, Rieske 1976, Marres 1977, Nelson 1977, Nelson 1978, Palmer 1978, Siedow 1978, Weiss 1978, von Jagow 1978, Ragman 1979, Engel.W.D.; Schaegger 1980, Wakabayashi 1980, De Vries 1980, Anderson 1982, Wakabayashi 1982, Van Loon 1982, Engel 1983, Hovmöller 1983, Schaegger 1983, Van Loon 1983a, Van Loon 1983b, Froud 1984b, Robertson 1984]
- mitochondrion; further papers [Speck 1984, Yu 1984, Eposti 1985, Gwak 1985, Wakabayashi 1985, Borchart 1986, Linke 1986, Moser 1986, Nalecz 1986, Schaegger 1986, Shimomura 1986, Tzagoloff 1986, Valpuesta 1986, Yang 1986, Beckmann 1987, Schaegger 1987, Gonzales-Halphen 1988, Di Rago 1988, Degli Esposti 1989, Wu 1989, Andrews 1990, Schmitt 1990, Trumpower 1990, Cavazzoni 1993, Yu 1993]

Enzyme: EC 7.1.1.8: quinol-cytochrome-c reductase.

References:
[Hauska 1983] Hauska, G.; Hurt, E.; Gabellini, N.; Lockau, W. Comparative aspects of quinol-cytochrome c/plastocyanin oxidoreductases (1983), Biochim. Biophys. Acta, 726, 97-133.
[Wikström 1981] Wikström, M.; Krab, K.; Saraste, M. Proton-translocating cytochrome complexes (1981), Annu. Rev. Biochem., 50, 623-655.
[Hatefi 1979] Hatefi, Y.; Galante, Y.M.; Stiggall, D.L.; Ragan, C.I. Proteins, polypeptides, prosthetic groups, and enzymic properties of complexes I, II, III, IV, and V of the mitochondrial oxidative phosphorylation system (1979), Methods Enzymol., 56, 577-602.
[Rieske 1976] Rieske, J.S. Composition, structure, and function of complex III of the respiratory chain (1976), Biochim. Biophys. Acta, 456, 195-247.
[Marres 1977] Marres, C.A.M.; Slater, E.C. Polypeptide composition of purified QH2: cytochrome c oxidoreductase from beef-heart mitochondria (1977), Biochim. Biophys. Acta, 462, 531-548.
[Nelson 1977] Nelson, B.D.; Mendel-Hartvig, I. Immunological studies on beef-heart ubiquinol-cytochrome c reductase (complex III) (1977), Eur. J. Biochem., 80, 267-274.
[Nelson 1978] Nelson, B.D.; Gellerfors, P. Characterization and resolution of complex III from beef heart mitochondria (1978), Methods Enzymol., 53, 80-91.
[Palmer 1978] Palmer, G. Complex III from bakers yeast (1978), Methods Enzymol., 53, 113-121.
[Siedow 1978] Siedow, J.N.; Power, S.; de la Rosa, F.F.; Palmer, G. The preparation and characterization of highly purified, enzymically active complex III from bakers yeast (1978), J. Biol. Chem., 253, 2392-2399.
[Weiss 1978] Weiss, H.; Juchs, B.; Ziganke, B. Complex III from mitochondria on Neurospora crassa: purification, characterization, and resolution (1978), Methods Enzymol., 53, 98-112.
[von Jagow 1978] von Jagow, G.; Schaegger, H.; Engel, W.D.; Riccio, P.; Kolb, H.J.; Klingenberg, M. Complex III from beef heart: isolation by hydroxyapatite chromatography in Triton X-100 and characterization (1978), Methods Enzymol., 53, 92-98.
[Ragman 1979] Ragman, I. Reconstitution of energy conservation (1979), Methods Enzymol., 78, 715-736.
[Weiss 1979] Weiss, H.; Kolb, H.J. Isolation of mitochondrial succinate: ubiquinone reductase, cytochrome c reductase and cytochrome c oxidase from Neurospora crassa using nonionic detergent (1979), Eur. J. Biochem., 99, 139-149.
[Engel.W.D.; Schaegger 1980] Engel.W.D.; Schaegger, H.; von Jagow, G. Ubiquinol-cytochrome c reductase (EC 1.10.2.2). Isolation in triton X-100 by hydroxyapatite and gel chromatography. Structural and functional properties (1980), Biochim. Biophys. Acta, 592, 211-222.
[Wakabayashi 1980] Wakabayashi, S.; Matsubara, H.; Kim, C.H.; Kawai, K.; King, T.E. The complete amino acid sequence of bovine heart cytochrome C1 (1980), Biochem. Biophys. Res. Commun., 97, 1548-1554.
[De Vries 1980] De Vries, S.; Berden, J.A.; Slater, E.C. Properties of a semiquinone anion located in the QH2:cytochrome c oxidoreductase segment of the mitochondrial respiratory chain (1980), FEBS Lett., 122, 143-148.
[Yu 1982a] Yu, L.; Yu, C.A Quantitative resolution of succinate cytochrome c reductase into succinate-ubiquinone and ubiquinol-cytochrome c reductases (1982), J. Biol. Chem., 257, 2016-2021.
[Anderson 1982] Anderson, S.; de Brujin, M.H.L.; Coulson, A.R.; Eperon, I.C.; Sanger, F.; Young, I.G. Complete sequence of bovine mitochondrial DNA. Conserved features of the mammalian mitochondrial genome (1982), J. Mol. Biol., 156, 683-717.
[Gabellini 1982] Gabellini, N.; Bowyer, J.R.; Hurt, E.; Melandri, B.A.; Hauska, G. A cytochrome b/c1 complex with ubiquinol--cytochrome c2 oxidoreductase activity from Rhodopseudomonas sphaeroides GA (1982), Eur. J. Biochem., 126, 105-110.
[Wakabayashi 1982] Wakabayashi, S.; Takeda, H.; Matsubara, H.; Kim.C.H.; King, T.E. Identity of the heme-not-containing protein in bovine heart cytochrome c1 preparation with the protein mediating c1-c complex formation--a protein with high glutamic acid content (1982), J. Biochem., 91, 2077-2085.
[Yu 1982b] Yu, L.; Yu, C.A. Isolation and properties of the cytochrome B-C1 complex from Rhodopseudomonas sphaeroides (1982), Biochem. Biophys. Res. Commun., 108, 1285-1292.
[Van Loon 1982] Van Loon, A.P.G.M.; de Groot, R.; van Eyk, E.; van der Horst, G.T.J.; Grivell, L.A. Isolation and characterization of nuclear genes coding for subunits of the yeast ubiquinol-cytochrome c reductase complex (1982), Gene, 20, 323-337.
[Engel 1983] Engel, W.D.; Schaegger, H.; von Jagow, G. Isolation of complex III from various mitochondria. Comparison of the structural and functional properties of the preparations from beef heart, calf liver and Neurospora crassa (1983), Hoppe-Seyler's Z. Physiol. Chem., 364, 1753-1763.
[Hovmöller 1983] Hovmöller, S.; Slaughter, M.; Berriman, J.; Karlson, B.; Weiss, H.; Leonard, K. Structural studies of cytochrome reductase. Improved membrane crystals of the enzyme complex and crystallization of a subcomplex (1983), J. Mol. Biol., 165, 401-406.
[Schaegger 1983] Schaegger, H.; von Jagow, G.; Borchart, U.; Machleidt, G. Amino-acid sequence of the smallest protein of the cytochrome c1 subcomplex from beef heart mitochondria (1983), Hoppe-Seyler's Z. Physiol. Chem., 364, 307-311.
[Yu 1983] Yu, L.; Yu, C.A. The existence of an antimycin A insensitive ubiquinol-cytochrome c reductase activity in the photosynthetic apparatus (1983), Biochem. Biophys. Res. Commun., 112, 450-457.
[Van Loon 1983a] Van Loon, A.P.G.M.; Kreike, J.; de Ronde, A.; van der Horst, G.T.; Gasser, S.M.; Grivell, L.A. Biosynthesis of the ubiquinol-cytochrome c reductase complex in yeast. Characterization of precursor forms of the 44-kDa, 40-kDa and 17-kDa subunits and identification of individual messenger RNAs for these and other imported subunits of the complex (1983), Eur. J. Biochem., 135, 457-463.
[Van Loon 1983b] Van Loon, A.P.G.M.; Maarse, A.C.; Riezman, H.; Grivell, L.A. Isolation, characterization and regulation of expression of the nuclear genes for the core II and Rieske iron-sulphur proteins of the yeast ubiquinol-cytochrome c reductase (1983), Gene, 26, 261-272.
[Froud 1984a] Froud, R.J.; Ragan, C.I. Cytochrome c mediates electron transfer between ubiquinol-cytochrome c reductase and cytochrome c oxidase by free diffusion along the surface of the membrane (1984), Biochem. J., 217, 561-571.
[Froud 1984b] Froud, R.J.; Ragan, C.I. Cytochrome c-mediated electron transfer between ubiquinol-cytochrome c reductase and cytochrome c oxidase (1984), Biochem. J., 217, 551-560.
[Glaser 1984] Glaser, E.G.; Meinhardt, S.W.; Crofts, A.R. Reduction of cytochrome b-561 through the antimycin-sensitive site of the ubiquinol-cytochrome c2 oxidoreductase complex of Rhodopseudomonas sphaeroides (1984), FEBS Lett., 178, 336-342.
[Robertson 1984] Robertson, D.E.; Prince, R.C.; Bowyer, J.R.; Matsuura, K.; Dutton, P.L.; Ohnishi, T. Thermodynamic properties of the semiquinone and its binding site in the ubiquinol-cytochrome c(c2) oxidoreductase of respiratory and photosynthetic systems (1984), J. Biol. Chem., 259, 1758-1763.
[Speck 1984] Speck, S.H.; Margoliash, E. Characterization of the interaction of cytochrome c and mitochondrial ubiquinol-cytochrome c reductase (1984), J. Biol. Chem., 259, 1064-1072.
[Yu 1984] Yu, L.; Mei, Q.C.; Yu, C.A. Characterization of purified cytochrome b-c1 complex from Rhodopseudomonas sphaeroides R-26 (1984), J. Biol. Chem., 259, 5752-5760.
[Bowyer 1985] Bowyer, J.R.; Hunter, C.N.; Ohnishi, T.; Niederman, R.A. Photosynthetic membrane development in Rhodopseudomonas sphaeroides (1985), J. Biol. Chem., 260, 3295-3304.
[Eposti 1985] Eposti, M.D.; Flamini, E.; Zannoni, D. Functional characterization and partial purification of the ubiquinol-cytochrome c oxidoreductase from higher plant mitochondria (Helianthus tuberosus) (1985), Plant Physiol., 77, 758-764.
[Gwak 1985] Gwak, S.H.; Yu, L.; Yu, C.A. Studies of protein-phospholipid interaction in isolated mitochondrial ubiquinone-cytochrome c reductase (1985), Biochim. Biophys. Acta, 809, 187-198.
[Wakabayashi 1985] Wakabayashi, S.; Takao, T.; Shimonishi, Y.; Kuramitsu, S.; Matsubara, H.; Wang, T.Y.; Zhang, Z.P.; King, T.E. Complete amino acid sequence of the ubiquinone binding protein (QP-C), a protein similar to the 14,000-dalton subunit of the yeast ubiquinol-cytochrome c reductase complex (1985), J. Biol. Chem., 260, 337-343.
[Borchart 1986] Borchart, U.; Machleidt, W.; Schaegger, H.; Link, T.A.; von Jagow, G. Isolation and amino acid sequence of the 9.5 kDa protein of beef heart ubiquinol:cytochrome c reductase (1986), FEBS Lett., 200, 81-86.
[Linke 1986] Linke, P.; Weiss, H. Reconstitution of ubiquinol-cytochrome-c reductase from Neurospora mitochondria with regard to subunits I and II (1986), Methods Enzymol., 126, 201-210.
[Moser 1986] Moser, C.C.; Giangiacomo, K.M.; Matsuura, K.; de Vries, S.; Dutton, P.L. Construction of the photosynthetic reaction center-mitochondrial ubiquinol-cytochrome-c oxidoreductase hybrid system (1986), Methods Enzymol., 126, 293-305.
[Nalecz 1986] Nalecz, M.J.; Casey, R.P.; Azzi, A. Use of N,N-dicyclohexylcarbodiimide to study membrane-bound enzymes (1986), Methods Enzymol., 125, 86-108.
[Schaegger 1986] Schaegger, H.; Link, T.A.; Engel, W.D.; von Jagow, G. Isolation of the eleven protein subunits of the bc1 complex from beef heart (1986), Methods Enzymol., 126, 224-237.
[Shimomura 1986] Shimomura, Y.; Nishikimi, M.; Ozawa, T. Purification of the iron-sulfur protein, ubiquinone-binding protein, and cytochrome c1 from a single source of mitochondrial complex III (1986), Anal. Biochem., 153, 126-131.
[Tzagoloff 1986] Tzagoloff, A.; Wu, M.; Crivellone, M. Assembly of the mitochondrial membrane system. Characterization of COR1, the structural gene for the 44-kilodalton core protein of yeast coenzyme QH2-cytochrome c reductase (1986), J. Biol. Chem., 261, 17163-17169.
[Valpuesta 1986] Valpuesta, J.M.; Arrondo, J.L.R.; Barbero, M.C.; Pons, M.; Goni, F.M. Membrane-surfactant interactions. The role of surfactant in mitochondrial complex III-phospholipid-triton X-100 mixed micelles (1986), J. Biol. Chem., 261, 6578-6584.
[Yang 1986] Yang, X.; Trumpower, B.L. Purification of a three-subunit ubiquinol-cytochrome c oxidoreductase complex from Paracoccus denitrificans [published erratum appears in J Biol Chem 1986 Nov 25;261(33):15813] (1986), J. Biol. Chem., 261, 12282-12289.
[Beckmann 1987] Beckmann, J.D.; Ljungdahl, P.O.; Lopez, J.L.; Trumpower, B.L. Isolation and characterization of the nuclear gene encoding the Rieske iron-sulfur protein (RIP1) from Saccharomyces cerevisiae (1987), J. Biol. Chem., 262, 8901-8909.
[Daldal 1987] Daldal, F.; Davidson, E.; Cheng, S. Isolation of the structural genes for the Rieske Fe-S protein, cytochrome b and cytochrome c1 all components of the ubiquinol: cytochrome c2 oxidoreductase complex of Rhodopseudomonas capsulata (1987), J. Mol. Biol., 195, 1-12.
[Davidson 1987] Davidson, E.; Daldal, F. Primary structure of the bc1 complex of Rhodopseudomonas capsulata. Nucleotide sequence of the pet operon encoding the Rieske cytochrome b, and cytochrome c1 apoprotein (1987), J. Mol. Biol., 195, 13-24.
[Schaegger 1987] Schaegger, H.; Borchart, U.; Link, T.A.; von Jagow, G. Isolation and amino acid sequence of the Rieske iron sulfur protein of beef heart ubiquinol:cytochrome c reductase (1987), FEBS Lett., 219, 161-168.
[Weiss 1987] Weiss, H.; Linke, P.; Haiker, H.; Leonard, K. Structure and function of the mitochondrial ubiquinol: cytochrome c reductase and NADH: ubiquinone reductase (1987), Biochem. Soc. Trans., 15, 100-103.
[Brasseur 1988] Brasseur, R. Calculation of the three-dimensional structure of Saccharomyces cerevisiae cytochrome b inserted in a lipid matrix (1988), J. Biol. Chem., 263, 12571-12575.
[Gonzales-Halphen 1988] Gonzales-Halphen, D.; Lindorfer, A.; Capaldi, M.A. Subunit arrangement in beef heart complex III (1988), Biochemistry, 27, 7021-7031.
[Takamiya 1988] Takamiya, K.I. Enzymatic properties of ubiquinol:cytochrome c2 oxidoreductase in situ in Rhodopseudomonas palustris membranes (1988), J. Biochem., 103, 755-758.
[Di Rago 1988] Di Rago, J.P.; Colson, A.M. Molecular basis for resistance to antimycin and diuron, Q-cycle inhibitors acting at the Qi site in the mitochondrial ubiquinol-cytochrome c reductase in Saccharomyces cerevisiae (1988), J. Biol. Chem., 263, 12564-12570.
[Degli Esposti 1989] Degli Esposti, M.; Palmer, G.; Lenaz, G. Circular dichroic spectroscopy of membrane haemoproteins. The molecular determinants of the dichroic properties of the b cytochromes in various ubiquinol:cytochrome c reductases (1989), Eur. J. Biochem., 182, 27-36.
[Wu 1989] Wu, M.; Tzagoloff, A. Identification and characterization of a new gene (CBP3)required for the expression of yeast conezyme QH2-cytochrome c reductase (1989), J. Biol. Chem., 254, 11122-11130.
[Andrews 1990] Andrews, K.M.; Crofts, A.R.; Gennis, R.B. Large-scale purification and characterization of a highly active four-subunit cytochrome bc1 complex from Rhodobacter sphaeroides (1990), Biochemistry, 29, 2645-2651.
[Schmitt 1990] Schmitt, M.E.; Phillips, J.D.; Trumpower, B.L. Genetic controls of mitochondrial development and function. Genetic analysis of subunits 6 and 9 of yeast ubiquinol-cytochrome c oxidoreductase complex (1990), Biochim. Biophys. Acta, 1018, 119-123.
[Trumpower 1990] Trumpower, B.L. Cytochrome bc1 complexes of microorganisms (1990), Microbiol. Rev., 54, 101-129.
[Cavazzoni 1993] Cavazzoni, M.; Svobodova, J.; De Santis, A.; Fato, R.; Lenaz, G. Steady-state kinetics of ubiquinol-cytochrome c reductase in Saccharomyces cerevisiae mitochondria: effects of fluidity changes obtained by different growth temperatures (1993), Arch. Biochem. Biophys., 303, 246-254.
[Robertson 1993] Robertson, D.E.; Ding, H.; Chelminski, P.R.; Slaughter, C.; Hsu, J.; Moomaw, C.; Tokito, M.; Dutton, P.L.; Daldal, F. Hydroubiquinone-cytochrome c2 oxidoreductase from Rhodobacter capsulatus: Definition of a minimal, functional isolated preparation (1993), Biochemistry, 32, 1310-1317.
[Yu 1993] Yu, C.A.; Yu, L. Mitochondrial ubiquinol-cytochrome c reductase complex: Crystallization and protein:ubiquinone interaction (1993), J. Bioenerg. Biomembr., 25, 259-273.
[Bruel 1995] Bruel, C.; di Rago, J.P.; Slonimski, P.P.; Lemesle-Meunier, D. Role of the evolutionarily conserved cytochrome b tryptophan 142 in the ubiquinol oxidation catalyzed by the bc1 complex in the yeast Saccharomyces cerevisiae (1995), J. Biol. Chem., 270, 22321-22328.
[Saribas 1995] Saribas, A.S.; Ding, H.; Dutton, P.L.; Daldal, F. Tyrosine 147 of cytochrome b is required for efficient electron transfer at the ubihydroquinone oxidase site (Qo) of the cytochrome bc1 complex (1995), Biochemistry, 34, 16004-16012.
[Schaegger 1995] Schaegger, H.; Brandt, U.; Gencic, S.; von Jagow, G. Ubiquinol-cytochrome-c reductase from human and bovine mitochondria (1995), Methods Enzymol., 260, 82-96.
[Schulte 1995] Schulte, U.; Weiss, H. Ubiquinol-cytochrome-c oxidoreductase of Neurospora crassa (1995), Methods Enzymol., 260, 63-70.
[Saribas 1998] Saribas, A.S.; Valkova-Valchanova, M.; Tokito, M.K.; Zhang, Z.; Berry, E.A.; Daldal, F. Interactions between the Cytochrome b, Cytochrome c1, and Fe-S protein subunits at the ubihydroquinone oxidation site of the bc1 complex of Rhodobacter capsulatus (1998), Biochemistry, 37, 8105-8114.
[Guergova-Kuras 1999] Guergova-Kuras, M.; Salcedo-Hernandez, R.; Bechmann, G.; Kuras, R.; Gennis, R.B.; Crofts, A.R. Expression and one-step purification of a fully active polyhistidine-tagged cytochrome bc1 complex from Rhodobacter sphaeroides (1999), Protein Expr. Purif., 15, 370-380.
[Ouchane 2002] Ouchane, S.; Agalidis, I.; Astier, C. Natural resistance to inhibitors of the ubiquinol cytochrome c oxidoreductase of Rubrivivax gelatinosus: sequence and functional analysis of the cytochrome bc1 complex (2002), J. Bacteriol., 184, 3815-3822.
[Pember 2005] Pember, S.O.; Fleck, L.C.; Moberg, W.K.; Walker, M.P. Mechanistic differences in inhibition of ubiquinol cytochrome c reductase by the proximal Qo-site inhibitors famoxadone and methoxyacrylate stilbene (2005), Arch. Biochem. Biophys., 435, 280-290.
[Schuetz 2003] Schuetz, M.; Schoepp-Cothenet, B.; Lojou, E.; Woodstra, M.; Lexa, D.; Tron, P.; Dolla, A.; Durand, M.C.; Stetter, K.O.; Baymann, F. The naphthoquinol oxidizing cytochrome bc1 complex of the hyperthermophilic knallgasbacterium Aquifex aeolicus: properties and phylogenetic relationships (2003), Biochemistry, 42, 10800-10808.
[Gao 2003] Gao, X.; Wen, X.; Esser, L.; Quinn, B.; Yu, L.; Yu, C.A.; Xia, D. Structural basis for the quinone reduction in the bc1 complex: a comparative analysis of crystal structures of mitochondrial cytochrome bc1 with bound substrate and inhibitors at the Qi site (2003), Biochemistry, 42, 9067-9080.
[Hunte 2002] Hunte, C.; Solmaz, S.; Lange, C. Electron transfer between yeast cytochrome bc1 complex and cytochrome c: a structural analysis (2002), Biochim. Biophys. Acta, 1555, 21-28.
[Palsdottir 2003] Palsdottir, H.; Lojero, C.G.; Trumpower, B.L.; Hunte, C. Structure of the yeast cytochrome bc1 complex with a hydroxyquinone anion Qo site inhibitor bound (2003), J. Biol. Chem., 278, 31303-31311.
[Sun 2003] Sun, G.; Kinter, M.T.; Anderson, V.E. Mass spectrometric characterization of mitochondrial electron transport complexes: subunits of the rat heart ubiquinol-cytochrome c reductase (2003), J. Mass Spectrom., 38, 531-539.
[Ding 2006] Ding, M.G.; di Rago, J.P.; Trumpower, B.L. Investigating the Qn site of the cytochrome bc1 complex in Saccharomyces cerevisiae with mutants resistant to ilicicolin H, a novel Qn site inhibitor (2006), J. Biol. Chem., 281, 36036-36043.
[Dadak 2008] Dadak, V.; Holik, M. Electrostatic attraction between cytochrome bc1 and cytochrome c affects kinetics of cytochrome c reduction (2008), Biochemistry (Moscow), 73, 870-880.
[Kleinschroth 2011] Kleinschroth, T.; Castellani, M.; Trinh, C.H.; Morgner, N.; Brutschy, B.; Ludwig, B.; Hunte, C. X-ray structure of the dimeric cytochrome bc1 complex from the soil bacterium Paracoccus denitrificans at 2.7-A resolution (2011), Biochim. Biophys. Acta, 1807, 1606-1615.
[Zhou 2012] Zhou, F.; Yin, Y.; Su, T.; Yu, L.; Yu, C.A. Oxygen dependent electron transfer in the cytochrome bc complex (2012), Biochim. Biophys. Acta, 1817, 2103-2109.
[Xia 2013] Xia, D.; Esser, L.; Tang, W.K.; Zhou, F.; Zhou, Y.; Yu, L.; Yu, C.A. Structural analysis of cytochrome bc1 complexes: implications to the mechanism of function (2013), Biochim. Biophys. Acta, 1827, 1278-1294.
[Bazil 2013] Bazil, J.N.; Vinnakota, K.C.; Wu, F.; Beard, D.A. Analysis of the kinetics and bistability of ubiquinol:cytochrome c oxidoreductase (2013), Biophys. J., 105, 343-355.
[Yin 2010] Yin, Y.; Yang, S.; Yu, L.; Yu, C.A. Reaction mechanism of superoxide generation during ubiquinol oxidation by the cytochrome bc1 complex (2010), J. Biol. Chem., 285, 17038-17045.
[Woronowicz 2011] Woronowicz, K.; Sha, D.; Frese, R.N.; Sturgis, J.N.; Nanda, V.; Niederman, R.A. The effects of protein crowding in bacterial photosynthetic membranes on the flow of quinone redox species between the photochemical reaction center and the ubiquinol-cytochrome c2 oxidoreductase (2011), Metallomics, 3, 765-774.
[Liu 2016] Liu, W.S.; Liu, Y.D.; Fu, Q.; Zhang, W.J.; Xu, L.; Chang, Y.; Xu, J.J. Prognostic significance of ubiquinol-cytochrome c reductase hinge protein expression in patients with clear cell renal cell carcinoma (2016), Am. J. Cancer Res., 6, 797-805 .
[Francia 2016] Francia, F.; Malferrari, M.; Lanciano, P.; Steimle, S.; Daldal, F.; Venturoli, G. The cytochrome b Zn binding amino acid residue histidine 291 is essential for ubihydroquinone oxidation at the Qo site of bacterial cytochrome bc1 (2016), Biochim. Biophys. Acta, 1857, 1796-1806 .
[Yi 2017] Yi, T.; Wu, X.; Long, Z.; Duan, G.; Wu, Z.; Li, H.; Chen, H.; Zhou, X. Overexpression of ubiquinol-cytochrome c reductase core protein 1 may protect H9c2 cardiac cells by binding with zinc (2017), BioMed Res. Int., 2017, 1314297 .
[Altamura 2017] Altamura, E.; Fiorentino, R.; Milano, F.; Trotta, M.; Palazzo, G.; Stano, P.; Mavelli, F. First moves towards photoautotrophic synthetic cells In vitro study of photosynthetic reaction centre and cytochrome bc1 complex interactions (2017), Biophys. Chem., 229, 46-56 .
[Chang 2015] Chang, J.; Jung, H.J.; Park, H.J.; Cho, S.W.; Lee, S.K.; Kwon, H.J. Cell-permeable mitochondrial ubiquinol-cytochrome c reductase binding protein induces angiogenesis in vitro and in vivo (2015), Cancer Lett., 366, 52-60 .
[Fu 2014] Fu, H.; Jin, M.; Ju, L.; Mao, Y.; Gao, H. Evidence for function overlapping of CymA and the cytochrome bc1 complex in the Shewanella oneidensis nitrate and nitrite respiration (2014), Environ. Microbiol., 16, 3181-3195 .
[Gao 2016] Gao, F.; Liu, Q.; Li, G.; Dong, F.; Qiu, M.; Lv, X.; Zhang, S.; Guo, Z. Identification of ubiquinol cytochrome c reductase hinge (UQCRH) as a potential diagnostic biomarker for lung adenocarcinoma (2016), Open Biology, 6, 150256 .
[Long 2017] Long, Z.; Duan, G.; Li, H.; Yi, T.; Wu, X.; Chen, F.; Wu, Z.; Gao, Y. Ubiquinol-cytochrome c reductase core protein 1 may be involved in delayed cardioprotection from preconditioning induced by diazoxide (2017), PLoS ONE, 12, e0181903 .
[Refojo 2017] Refojo, P.N.; Calisto, F.; Ribeiro, M.A.; Teixeira, M.; Pereira, M.M. The monoheme cytochrome c subunit of Alternative Complex III is a direct electron donor to caa3 oxygen reductase in Rhodothermus marinus (2017), Biol. Chem., 398, 1037-1044 .
[Bazil 2017] Bazil, J.N. Analysis of a functional dimer model of ubiquinol cytochrome c oxidoreductase (2017), Biophys. J., 113, 1599-1612 .